His_leader regulon
Haemophilus influenzae Rd KW20, RegPrecise 3

Biological process: Histidine biosynthesis
Regulator family: RF00514
Regulog: His_leader - Pasteurellales
Regulator type: RNA regulatory element
Size: 9 genes in 2 operons
Method: comparative genomics reconstruction; positions are relative to the first gene's start codon

Regulated operons:
- yuiF. Element: CATCATCACCATTCA... at -218 (score 77.4). Genes: yuiF (HI0325): Histidine permease YuiF.
- hisG-hisD-hisC-hisB-hisH-hisA-hisF-hisI. Element: CATCATCACCACACC... at -165 (score 65.2). Genes: hisG (HI0468): ATP phosphoribosyltransferase (EC 2.4.2.17); hisD (HI0469): Histidinol dehydrogenase (EC 1.1.1.23); hisC (HI0470): Histidinol-phosphate aminotransferase (EC 2.6.1.9); hisB (HI0471): Histidinol-phosphatase (EC 3.1.3.15) / Imidazoleglycerol-phosphate dehydratase (EC 4.2.1.19); hisH (HI0472): Imidazole glycerol phosphate synthase amidotransferase subunit (EC 2.4.2.-); hisA (HI0473): Phosphoribosylformimino-5-aminoimidazole carboxamide ribotide isomerase (EC 5.3.1.16); hisF (HI0474): Imidazole glycerol phosphate synthase cyclase subunit (EC 4.1.3.-); hisI (HI0475): Phosphoribosyl-AMP cyclohydrolase (EC 3.5.4.19) / Phosphoribosyl-ATP pyrophosphatase (EC 3.6.1.31).
